Reaction: 1,2-Diacyl-sn-glycerol (dioctadec-9-enoyl, n-C18 1) (MNXM147348) + phosphate (MNXM9) = 1,2-dioctadec-9-enoyl-sn-glycerol 3-phosphate (MNXM147355) + H2O (WATER)
Not balanced or not checked.
Compounds:
- 1,2-Diacyl-sn-glycerol (dioctadec-9-enoyl, n-C18 1) (MNXM147348; biggM:12dgr181_9)
- phosphate (MNXM9; chebi:43474), HO4P, charge -2, SMILES [H]OP(=O)([O-])[O-]
- 1,2-dioctadec-9-enoyl-sn-glycerol 3-phosphate (MNXM147355; biggM:pa181_9)
- H2O (WATER; mnx:WATER), H2O, charge 0, SMILES [H]O[H]

The same reaction in each source database:
- BiGG: Phosphate + 1,2-Diacyl-sn-glycerol (dioctadec-9-enoyl, n-C18 1) = H2O H2O + 1,2-dioctadec-9-enoyl-sn-glycerol 3-phosphate

Names: Phosphatidate phosphatase (n-C18 1)

Source identifiers: BiGG PAPA181_9
MetaNetX MNXR102364
